Reaction: alpha-D-ribose 1-phosphate + urate = urate D-ribonucleoside + phosphate
Mass and charge balanced.
Compounds:
- alpha-D-ribose 1-phosphate (MNXM1103205; chebi:57720), C5H9O8P, charge -2, SMILES O=P([O-])([O-])O[C@H]1O[C@H](CO)[C@@H](O)[C@H]1O
- urate (MNXM1105965; chebi:17775), C5H4N4O3, charge 0, SMILES O=C1NC(=O)C2=C(N1)NC(=O)N2
- urate D-ribonucleoside (MNXM1103373; chebi:50547), C10H12N4O7, charge 0, SMILES O=C1NC2=C(N1)N([C@@H]1O[C@H](CO)[C@@H](O)[C@H]1O)C(=O)NC2=O
- phosphate (MNXM9; chebi:43474), HO4P, charge -2, SMILES [H]OP(=O)([O-])[O-]

The same reaction in each source database:
- KEGG: Urate-3-ribonucleoside + Orthophosphate <=> Urate + alpha-D-Ribose 1-phosphate
- MetaCyc: urate-3-ribonucleoside + phosphate => alpha-D-ribose-1-phosphate + urate
- Rhea: urate D-ribonucleoside + phosphate = alpha-D-ribose 1-phosphate + urate

Names: urate-3-ribonucleoside:phosphate D-ribosyltransferase; urate-ribonucleoside phosphorylase
EC numbers: 2.4.2.16 (urate-ribonucleoside phosphorylase)
Source identifiers: KEGG R02646, MetaCyc URATE-RIBONUCLEOTIDE-PHOSPHORYLASE-RXN, Rhea 13909
MetaNetX MNXR147730
